Pathway: lipopolysaccharide biosynthesis
Organism: Azorhizobium caulinodans (strain ATCC 43989 / DSM 5975 / JCM 20966 / LMG 6465 / NBRC 14845 / NCIMB 13405 / ORS 571)

Class: Bacterial outer membrane biogenesis

Member: 3-deoxy-manno-octulosonate cytidylyltransferase, gene kdsB (AZC_0137), UniProt A8IGU8, EC 2.7.7.38
  3-deoxy-alpha-D-manno-oct-2-ulosonate + CTP = CMP-3-deoxy-beta-D-manno-octulosonate + diphosphate [RHEA:23448]
  Location: Cytoplasm
  Function: Activates KDO (a required 8-carbon sugar) for incorporation into bacterial lipopolysaccharide in Gram-negative bacteria.
  Evidence for the pathway: by sequence model
